EC 1.1.1.62: 17beta-estradiol 17-dehydrogenase (BRENDA) (part 1 of 9)
Reaction: 17beta-estradiol + NAD(P)+ = estrone + NAD(P)H + H+
Class: Oxidoreductases > Acting on the CH-OH group of donors > With NAD+ or NADP+ as acceptor
Synonyms: (17beta-HSD) type 1, (17beta-HSD) type 2, 17-beta-HSD 2, 17-beta-hydroxysteroid dehydrogenase type 12, 17-beta-hydroxysteroid dehydrogenase type 2, 17-HOR, 17-HSD, 17beta HSD1, 17beta,20alpha-hydroxysteroid dehydrogenase, 17beta-estradiol dehydrogenase, 17beta-HSD, 17beta-hsd 14, 17beta-HSD I, 17beta-HSD type 1, 17beta-HSD type 12, 17beta-HSD type 2, 17beta-HSD type 4, 17beta-HSD type 5, 17beta-HSD type 7, 17beta-HSD type 8, 17beta-HSD1, 17beta-HSD10, 17beta-HSD12, 17beta-HSD14, 17beta-HSD2, 17beta-HSD4, 17beta-HSD5, 17beta-HSD7, 17beta-HSD7 2, 17beta-HSDcl, 17beta-hydroxysteroid dehydrogenase, 17beta-hydroxysteroid dehydrogenase 1, 17beta-hydroxysteroid dehydrogenase 2, 17beta-hydroxysteroid dehydrogenase 4, 17beta-hydroxysteroid dehydrogenase type 1, 17beta-hydroxysteroid dehydrogenase type 10, 17beta-hydroxysteroid dehydrogenase type 12, 17beta-hydroxysteroid dehydrogenase type 14, 17beta-hydroxysteroid dehydrogenase type 2, 17beta-hydroxysteroid dehydrogenase type 4, 17beta-hydroxysteroid dehydrogenase type 5, 17beta-hydroxysteroid dehydrogenase type 6, 17beta-hydroxysteroid dehydrogenase type 7, 17beta-hydroxysteroid dehydrogenase type 8, 17beta-hydroxysteroid dehydrogenase type I, 17beta-hydroxysteroid dehydrogenase type IV, 17beta-hydroxysteroid dehydrogenase types 1, 17beta-hydroxysteroid dehydrogenases type 1, 17betaHSD, 17betaHSD1, 17betaHSD14, 17betaHSD6, 17HSD1, 20 alpha-hydroxysteroid dehydrogenase, 20-alpha-HSD, 20alpha-hydroxysteroid dehydrogenase, 3beta-HSD, 3beta-hydroxysteroid dehydrogenase, 3betaHSD, 7beta-HSD type 1, 7beta-HSD7, AKR1B15, AKR1C1, AKR1C2, AKR1C3, AKR1C4, aldo-keto reductase 1B15, C6Y55_RS00895, C6Y55_RS01070, C6Y55_RS01190, C6Y55_RS15130, dehydrogenase, estradiol 17beta-, E2DH, EDH, estradiol 17beta-dehydrogenase, estradiol dehydrogenase, estrogen 17-oxidoreductase, estrogenic 17beta-hydroxysteroid dehydrogenase, form 2 type 7 17beta-hydroxysteroid dehydrogenase, HSD17B1, HSD17B12, HSD17B2, HSD17B4, HSD17B7, hydroxysteroid (17-beta) dehydrogenase 1, Ke6 protein, mf17beta-HSD12, microsomal 17-beta-hydroxysteroid dehydrogenase, More, NlHsd17b12, oestradiol-17beta hydroxysteroid dehydrogenase, placental 17-beta-hydroxysteroid dehydrogenase, PRAP, PRL receptor associated protein, reductive 17beta-hydroxysteroid dehydrogenase type 7, testicular 17-beta-hydroxysteroid dehydrogenase, type 1 17beta-HSD, type 1 17beta-hydroxysteroid dehydrogenase, type 12 17beta-HSD, type 12 17beta-hydroxysteroid dehydrogenase, type 2 3alpha-hydroxysteroid dehydrogenase/type 5 17beta-hydroxysteroid dehydrogenase, type 5 17-hydroxysteroid dehydrogenase/prostaglandin F synthase, type 5 17beta-hydroxysteroid dehydrogenase/prostaglandin F synthase, type 7 17beta-hydroxysteroid dehydrogenase, type 8 17beta-HSD, type 8 17beta-hydroxysteroid dehydrogenase
KEGG pathways: Arachidonic acid metabolism; Microbial metabolism in diverse environments; Steroid hormone biosynthesis
BRENDA pathways: androgen and estrogen metabolism; arachidonic acid metabolism; cholesterol biosynthesis
MetaCyc pathways: 11-oxyandrogens biosynthesis; allopregnanolone biosynthesis; androgen biosynthesis; arachidonate metabolites biosynthesis; backdoor pathway of androgen biosynthesis; cholesterol biosynthesis (diatoms); cholesterol biosynthesis I; estradiol biosynthesis I (via estrone); testosterone and androsterone degradation to androstendione (aerobic); zymosterol biosynthesis

LaRhee, L.H.; Warren, J.C. Purification and characterization of epimeric estradiol dehydrogenases (17alpha and 17beta) from equine placenta (1984), Biochemistry, 23, 486-491.
Organisms: Equus caballus
Substrates and products: estradiol-17beta + NAD+ -> estrone + NADH (enzyme prefers NAD+ over NADP+); estrone + NADH -> estradiol-17beta + NAD+ (enzyme prefers NAD+ over NADP+); estrone + NADPH + H+ -> estradiol-17beta + NADP+
Cofactors: NAD+ (cofactor); NAD+ (enzyme prefers NAD+ over NADP+); NADP+ (enzyme prefers NAD+ over NADP+); NADPH (cofactor)
KM: 0.0017 mM for estradiol-17beta
Specific activity: 10.7 µmol/min/mg
Localisation: microsome
Source tissue: placenta
Subunits: dimer (2 * 33000, SDS-PAGE)
Molecular weight: 33000 Da (2 * 33000, SDS-PAGE); 68500 Da (gel filtration)
pH optimum: 9-9.5
pH range: 8.5-10 (about 60% of maximal activity at pH 8.5 and at pH 10.0)
Storage: 4°C, phosphate buffer, pH 7.0, 1 mM dithioerythritol, stable for at least 1 month

Strickler, R.C.; Tobias, B.; Covey, D.F. Human placental 17beta-estradiol dehydrogenase and 20alpha-hydroxysteroid dehydrogenase. Two activities at a single enzyme active site (1981), J. Biol. Chem., 256, 316-321.
Organisms: Homo sapiens
Protein: 17beta,20alpha-hydroxysteroid dehydrogenase
Substrates and products: 20alpha-hydroxy-4-pregnen-3-one + NADP+ -> 4-pregnen-3,20-dione + NADPH (low activity); estradiol-17beta + NAD+ <=> estrone + NADH; estrone + NADH <=> estradiol-17beta + NAD+; progesterone + NADPH -> ? + NADP+ (low activity)
Cofactors: NAD+ (cofactor); NADH (cofactor)
KM: 0.0086 mM for estrone
Localisation: cytosol
Source tissue: placenta
Purification: copurification of 17beta-estradiol dehydrogenase and 20alpha-hydroxysteroid dehydrogenase

Blomquist, C.H.; Lindemann, N.J.; Hakanson, E.Y. 17beta-Hydroxysteroid and 20alpha-hydroxysteroid dehydrogenase activities of human placental microsomes: kinetic evidence for two enzymes differing in substrate specificity (1985), Arch. Biochem. Biophys., 239, 206-215.
Organisms: Homo sapiens
Substrates and products: estradiol-17beta + NAD+ -> estrone + NADH; testosterone + NADP+ -> 4-androstene-3,17-dione + NADPH + H+
Cofactors: NAD+ (cofactor)
Inhibitors (-): activity with estradiol-17beta is not inhibited by high concentrations of C19-steroids or C21-steroids
KM: 0.0008 mM for estradiol-17beta
Localisation: microsome
Source tissue: A-431 cell; breast cell line; CAOV-3 cell; MCF-7 cell; MCF-7 cell (breast cancer cell line MCF-7); MDA-MB-231 cell; MDA-MB-231 cell (breast cancer cell line MDA-MB-231); ovarian cancer cell; OVCAR-3 cell; placenta; T47D cell

Murdock, G.L.; Warren, J.C.; Sweet, F. Human placental estradiol 17beta-dehydrogenase: evidence for inverted substrate orientation (wrong-way binding) at the active site (1988), Biochemistry, 27, 4452-4458.
Organisms: Homo sapiens
Source tissue: placenta

Mendoza-Hernandez, G.; Lopez-Solache, I.; Diaz-Zagoya, J.C. Periodate-oxidized NADP+ is a powerful inhibitor of human placental estradiol-17beta dehydrogenase (1987), Biochem. Biophys. Res. Commun., 146, 645-651.
Organisms: Homo sapiens
Substrates and products: estradiol-17beta + NAD+ <=> estrone + NADH; estradiol-17beta + NADP+ <=> estrone + NADPH; estrone + NADH <=> estradiol-17beta + NAD+; estrone + NADPH + H+ <=> estradiol-17beta + NADP+
Cofactors: NAD+ (cofactor); NADH (cofactor); NADP+ (cofactor); NADPH (cofactor)
Inhibitors (-): EM-139; NADP+ (strong inhibitor of NAD+-linked activity)
Source tissue: placenta

Mendoza-Hernandez, G.; Rendon, J.L.; Diaz-Zagoya, J.C. A single step procedure for purification of estradiol 17beta-dehydrogenase from human placenta (1985), Biochem. Biophys. Res. Commun., 126, 477-481.
Organisms: Homo sapiens
Substrates and products: estradiol-17beta + NAD+ -> estrone + NADH
Cofactors: NAD+ (cofactor)
Specific activity: 7.2 µmol/min/mg
Source tissue: placenta
Subunits: dimer (2 * 33600, SDS-PAGE)
Molecular weight: 33600 Da (2 * 33600, SDS-PAGE); 68000 Da (non-denaturing PAGE)
Storage: 4°C, for at least 5 months with little loss of activity
Purification: single step purification

Mendoza-Hernandez, G.; Calcagno, M.; Sanchez-Nuncio, H.R.; Diaz-Zagoya, J.C. Dehydroepiandrosterone is a substrate for estradiol 17beta-dehydrogenase from human placenta (1984), Biochem. Biophys. Res. Commun., 119, 83-87.
Organisms: Homo sapiens
Substrates and products: 20alpha-hydroxy-4-pregnen-3-one + NADP+ -> 4-pregnen-3,20-dione + NADPH; 3beta-hydroxyandrost-5-en-17-one + NADPH -> 3beta,17beta-dihydroxyandrost-5-ene + NADP+ (i.e. dehydroepiandrosterone); 5alpha-dihydrotestosterone + NADP+ -> 5alpha-androstan-3,17-dione + NADPH; androstenedione + NADPH + H+ -> testosterone + NADP+; estradiol-17beta + NAD+ <=> estrone + NADH; estradiol-17beta + NADP+ <=> estrone + NADPH; estrone + NADH <=> estradiol-17beta + NAD+; estrone + NADPH + H+ <=> estradiol-17beta + NADP+; testosterone + NADP+ -> 4-androstene-3,17-dione + NADPH + H+
Cofactors: NAD+ (cofactor); NADH (cofactor); NADP+ (cofactor); NADPH (cofactor)
KM: 0.007 mM for estradiol-17beta; 0.0598 mM for dehydroepiandrosterone; 0.118 mM for 5alpha-dihydrotestosterone; 0.124 mM for androstenedione; 0.207 mM for 20alpha-dihydroprogesterone; 0.263 mM for testosterone
Source tissue: placenta

Renwick, A.G.C.; Soon, C.Y.; Chambers, S.M.; Brown, C.R. Estradiol-17beta dehydrogenase from chicken liver (1981), J. Biol. Chem., 256, 1881-1887.
Organisms: Gallus gallus
Substrates and products: epitestosterone + NADP+ -> 4-androsten-3,17-dione + NADPH + H+ (poor substrate); estradiol-17alpha + NADP+ -> estrone + NADPH (at about 3% of the activity with estradiol-17beta); estradiol-17beta + NADP+ <=> estrone + NADPH (rate of oxidation of estradiol-17beta at the optimum, pH 9.9, is three to four times faster than that of the reverse reaction at pH 7.4); estrone + NADPH + H+ <=> estradiol-17beta + NADP+ (rate of oxidation of estradiol-17beta at the optimum, pH 9.9, is three to four times faster than that of the reverse reaction at pH 7.4); testosterone + NADP+ -> 4-androstene-3,17-dione + NADPH + H+ (poor substrate)
Cofactors: NADP+ (cofactor); NADPH (cofactor)
Inhibitors (-): 16alpha-Bromoacetoxyprogesterone; PCMB (0.1 mM, complete loss of activity)
KM: 0.0077 mM for NADP+; 0.0173 mM for estradiol-17beta (in absence of bovine serum albumin); 0.025 mM for estradiol-17beta (in presence of bovine serum albumin)
Specific activity: 289 µmol/min/mg
Source tissue: liver
Molecular weight: 43000 Da (and a second enzyme form of 97000 Da, gel filtration); 97000 Da (and a second enzyme form of 97000 Da)
pH optimum: 9.9 (NADP+-linked oxidation of estradiol-17beta)
Storage: -20°C, 50% v/v glycerol, stable for at least 3 months

Pollow, K.; Luebbert, H.; Pollow, B. On the mitochondrial 17beta-hydroxysteroid dehydrogenase from human endometrium and endometrial carcinoma: characterization and intramitochondrial distribution (1976), J. Steroid Biochem., 7, 45-50.
Organisms: Homo sapiens
Substrates and products: 4-androstene-3,17-dione + NADPH + H+ <=> testosterone + NADP+; androstenedione + NADPH + H+ -> testosterone + NADP+ (50% of the activity with estradiol-17beta); estradiol-17beta + NAD+ <=> estrone + NADH; estradiol-17beta + NADP+ <=> estrone + NADPH; estrone + NADH <=> estradiol-17beta + NAD+; estrone + NADPH + H+ <=> estradiol-17beta + NADP+; testosterone + NADP+ <=> 4-androstene-3,17-dione + NADPH + H+ (75% of the activity with estradiol-17beta)
Cofactors: NAD+ (cofactor); NADH (cofactor); NADP+ (cofactor); NADPH (cofactor)
Inhibitors (-): Cu2+ (1 mM, 82% inhibition); iodoacetamide (1 mM, 78% inhibition); Mg2+ (1 mM, 18% inhibition); PCMB (1 mM, complete inhibition); Zn2+ (1 mM, 33% inhibition)
KM: 0.0032 mM for estradiol-17beta (cosubstrate NADP+, secretory endometrium); 0.0036 mM for estradiol (cosubstrate NAD+, secretory endometrium); 0.0128 mM for estradiol-17beta (cosubstrate NADP+, proliferating endometrium); 0.0134 mM for estradiol (cosubstrate NAD+, proliferating endometrium)
Localisation: mitochondrial outer membrane
Source tissue: uterine endometrium (proliferative); uterine endometrium (secretory); uterine endometrium (endometrial carcinoma)
pH optimum: 6 (reduction of estrone); 9.5 (oxidation of estradiol-17beta)
Temperature optimum: 45 °C (enzyme from crude washed mitochondria)
Temperature range: 24-54 °C (24°C: about 60% of maximal activity, 54°C: about 50% of maximal activity, enzyme from crude washed mitochondria)

Nicolas, J.C. Purification of an enzyme containing a NADP-protected cysteine on organomercuri-agarose 17beta-estradiol dehydrogenase (1974), Methods Enzymol., 34, 552-554.
Organisms: Homo sapiens
Substrates and products: estradiol-17beta + NADP+ -> estrone + NADPH
Specific activity: 2.5 µmol/min/mg
Purification: on organomercuri-agarose

Nicolas, J.C. The soluble 17beta-estradiol dehydrogenase of human placenta (1974), Methods Enzymol., 34, 555-557.
Organisms: Homo sapiens
Source tissue: placenta
Purification: affinity chromatography

Nicolas, J.C.; Harris, J.I. Human placental 17-oestradiol dehydrogenase. Sequence of a tryptic peptide containing an essential cysteine (1973), FEBS Lett., 29, 173-176.
Organisms: Homo sapiens
Source tissue: placenta
Subunits: sequence of a tryptic peptide containing an essential cysteine

Nicolas, J.C.; Pons, M.; Descomps, B.; de Paulet, A.C Affinity chromatography: large-scale purification of the soluble oestradiol-17-dehydrogenase of human placenta (1972), FEBS Lett., 23, 175-179.
Organisms: Homo sapiens
Source tissue: placenta
Purification: large-scale purification, affinity chromatography

Burns, D.J.W.; Engel, L.L.; Bethune, J.L. Amino acid composition and subunit structure. Human placental 17-estradiol dehydrogenase (1972), Biochemistry, 11, 2699-2703.
Organisms: Homo sapiens
Source tissue: placenta
Subunits: dimer (2 * 33500, SDS-PAGE)
Molecular weight: 33500 Da (2 * 33500, SDS-PAGE); 69000 Da (ultracentrifugation)

Kautsky, M.P.; Hagerman, D.D. 17beta-Estradiol dehydrogenase of ovine ovaries (1970), J. Biol. Chem., 245, 1978-1984.
Organisms: Ovis aries
Substrates and products: 3-O-methyl-17beta-estradiol + NAD+ -> 3-O-methylestrone + NADH (85% of the activity with estradiol-17beta); estradiol-17beta + NAD+ <=> estrone + NADH (reversible at neutral pH, reduction of estrone at 5% of the activity of reduction of estradiol-17beta); estradiol-17beta + NADP+ <=> estrone + NADPH (reversible at neutral pH, reduction of estrone at 5% of the activity of reduction of estradiol-17beta); estradiol-17beta + NADP+ <=> estrone + NADPH (17% of the activity with NAD+); estrone + NADH <=> estradiol-17beta + NAD+ (reversible at neutral pH, reduction of estrone at 5% of the activity of reduction of estradiol-17beta); estrone + NADPH + H+ <=> estradiol-17beta + NADP+ (reversible at neutral pH, reduction of estrone at 5% of the activity of oxidation of estradiol-17beta)
Cofactors: NAD+ (cofactor); NADH (cofactor); NADP+ (cofactor); NADP+ (17% of the activity with NAD+); NADPH (cofactor)
Specific activity: 0.136 µmol/min/mg
Source tissue: ovary
Molecular weight: 104000 Da (sucose density gradient centrifugation, gel filtration)
pH optimum: 8.2 (estradiol-17beta + NAD+)
pH range: 6.7-9.2 (pH 6.7: about 45% of maximal activity, pH 9.2: about 60% of maximal activity)
Thermal stability: 37 °C (NADP+, NADPH, MnSO4 and (NH4)2SO4 are detrimental to stability)
Storage: -85°C, most stable between pH 6.5 and 7.0

Langer, L.J.; Alexander, J.A.; Engel, L.L. Human placental estradiol-17beta dehydrogenase (1959), J. Biol. Chem., 234, 2609-2614.
Organisms: Homo sapiens
Substrates and products: 1,2-dimethyl-6-dehydroestrone + NADH -> 1,2-dimethyl-6-dehydroestradiol + NAD+; 1,2-dimethylestradiol + NAD+ <=> 1,2-dimethylestrone + NADH; 1,2-dimethylestrone + NADH <=> 1,2-dimethylestradiol + NAD+; 1,4-diacetoxy-1,3,5(10)-estratrien-17-one + NADH -> 17beta-hydroxy-1,4-diacetoxy-1,3,5(10)-estratriene + NAD+; 1,4-dihydroxy-1,3,5(10)-estratrien-17-one + NADH -> 1,4,17-trihydroxy-1,3,5(10)-estratrien + NAD+; 1-methyl-6-dehydroestradiol + NAD+ <=> 1-methyl-6-dehydroestrone + NADH; 1-methyl-6-dehydroestrone + NADH <=> 1-methyl-6-dehydroestradiol + NAD+; 1-methylestradiol + NAD+ -> 1-methylestrone + NADH; 11-ketoequilenin acetate + NADH -> 17beta-hydroxy-11-ketoequilenin acetate + NAD+; 11alpha-hydroxyestradiol + NAD+ -> 11alpha-hydroxyestrone + NADH; 11beta-hydroxyestradiol + NAD+ -> 11beta-hydroxyestrone + NADH; 16-ketoestrone + NADH -> 16-ketoestradiol + NAD+; 18-nor-D-homoestrone 3-methyl ether + NADH -> 18-nor-D-homoestradiol 3-methyl ether + NAD+; 19-nortestosterone + NAD+ -> 4-estren-3,17-dione + NADH (2% of the activity with estradiol-17beta); 2,4-dinitroestradiol + NAD+ <=> 2,4-dinitroestrone + NADH; 2,4-dinitroestrone + NADH <=> 2,4-dinitroestradiol + NAD+; 2,4-dinitroestrone 3-oxyacetic acid ether + NADH -> 2,4-dinitroestradiol 3-oxyacetic acid ether + NAD+; 2,5(10)-estradiene-1,4,17-trione + NADH -> 17beta-hydroxy-2,5(10)-estradiene-1,4-dione + NAD+; 2-aminoestradiol + NAD+ -> 2-aminoestrone + NADH; 2-methoxyestrone + NADH -> 2-methoxyestradiol + NAD+; 2-methylestradiol + NAD+ -> 2-methylestrone + NADH; 2-nitroestradiol + NAD+ <=> 2-nitroestrone + NADH; 2-nitroestrone + NADH <=> 2-nitroestradiol + NAD+; 2-nitroestrone 3-oxyacetic acid ester + NADH + H+ -> 2-nitroestradiol-17beta-3-oxyacetic acid ester + NAD+; 3-hydroxy-2,5(10)-estradiene-1,4,17-trione + NADH -> 3,17beta-dihydroxy-2,5(10)-estradiene-1,4-dione + NAD+; 3-O-methyl-17beta-estradiol + NAD+ -> 3-O-methylestrone + NADH; 4-aminoestrone + NADH -> 4-aminoestradiol + NAD+; 4-aminoestrone 3,4-diacetate + NADH -> 4-aminoestradiol 3,4-diacetate + NAD+; 4-methyl-1,3,5(10)-estratriene-1,17beta-diol + NAD+ -> 1-hydroxy-4-methyl-1,3,5(10)-estratriene-17-one + NADH; 4-nitrestrone + NADH <=> 4-nitroestradiol + NAD+; 4-nitroestradiol + NAD+ <=> 4-nitroestrone + NADH; 5,7,9-estratrien-3beta-ol-17-one + NADH -> 5,7,9-estratriene-3beta,17beta-diol + NAD+; 5,7,9-estratriene-3beta,17beta-diol + NAD+ -> 5,7,9-estratriene-3beta-ol-17-one + NADH; 6-dehydroestrone 3-benzoate + NADH -> 6-dehydro-17beta-estradiol 3-benzoate + NAD+; 6-ketoestrone + NADH -> 6-ketoestradiol-17beta + NAD+; 6alpha,7alpha-dihydroxyestrone + NADH -> 6alpha,7alpha-dihydroxyestradiol + NAD+; 6alpha-hydroxyestradiol + NAD+ -> 6alpha-hydroxyestrone + NADH; 7-ketoestrone + NADH -> 7-ketoestradiol-17beta + NAD+; 7alpha-hydroxyestradiol + NAD+ -> 7alpha-hydroxyestrone + NADH; 7alpha-hydroxyestrone + NADH <=> 7alpha-hydroxyestradiol + NAD+; 7beta-hydroxyestrone + NADH -> 7beta-hydroxyestradiol + NAD+; DL-3-deoxyequilenin + NADH -> 17beta-hydroxy-DL-3-deoxyequilin + NAD+; DL-6-methoxy-3-deoxy-equilenin + NADH + H+ -> 17beta-hydroxy-DL-6-methoxy-3-deoxyequilenin + NAD+; equilenin + NADH -> 17beta-hydroxyequilenin + NAD+; equilin + NADH -> 17beta-hydroxyequilin + NAD+; estradiol-17beta + NAD+ -> estrone + NADH; estrone 3-methyl ether + NADH -> 3-O-methyl-17beta-estradiol + NAD+; estrone 3-oxyacetic acid ether + NADH -> 17beta-estradiol 3-O-oxyacetic acid ether + NAD+
Cofactors: NAD+ (cofactor)
KM: 0.0085 mM for 1-methyl-6-dehydroestradiol; 0.012 mM for 11-ketoequilenin acetate; 0.013 mM for equilin; 0.015 mM for 1-methylestradiol; 0.02 mM for equilenin; 0.03 mM for estradiol 3-methyl ether; 0.032 mM for 4-methyl-1,3,5(10)-estratriene-1,17beta-diol; 0.047 mM for 7-ketoestrone
Source tissue: placenta

Luebbert, H. Effects of ethanol and other organic solvents on the kinetic behaviour of purified human placental oestradiol-17beta-dehydrogenase (1982), Acta Endocrinol., 99, 448-453.
Organisms: Homo sapiens
Inhibitors (-): 2',5'-ADP; 2'-AMP (competitive with respect to NAD(H) or NADP(H) and noncompetitive with respect to the steroid); 3',5'-ADP; 5'-ADP; 5'-ADP-ribose; 5'-AMP; 5'-ATP
KM: effects of ethanol, glycerol, propanediol and other organic solvents on the Km-values
Source tissue: placenta

Engel, L.L.; Inano, H. Some kinetic properties of human placental 17beta-estradiol dehydrogenase: patterns of inhibition by adenine nucleotides (1979), Adv. Enzyme Regul., 17, 363-371.
Organisms: Homo sapiens
Source tissue: placenta

Pollow, K.; Luebbert, H.; Jeske, R.; Pollow, B. Studies on 17beta-hydroxysteroid dehydrogenase in human endometrium and endometrial carcinoma (1975), Acta Endocrinol., 79, 146-156.
Organisms: Homo sapiens
Substrates and products: androstenedione + NADPH + H+ <=> testosterone + NADP+; estradiol-17beta + NAD+ <=> estrone + NADH; estradiol-17beta + NADP+ <=> estrone + NADPH (maximal activity with NADP+ is approximately 1/3 of that with NAD+); estrone + NADH <=> estradiol-17beta + NAD+; estrone + NADPH + H+ <=> estradiol-17beta + NADP+; testosterone + NADP+ <=> 4-androstene-3,17-dione + NADPH + H+ (product: androstenedione)
Cofactors: NAD+ (cofactor); NAD+ (maximal activity with NADP+ is approximately 1/3 of that with NAD+); NADH (cofactor); NADP+ (cofactor); NADP+ (maximal activity with NADP+ is approximately 1/3 of that with NAD+); NADPH (cofactor)
KM: 0.0033 mM for estradiol-17beta
Localisation: cytoplasm
Source tissue: uterine endometrium (secretory); uterine endometrium (endometrial carcinoma)
pH optimum: 6 (reduction of estrone); 9.5 (oxidation of estradiol-17beta)
Temperature optimum: 40 °C (oxidation of estradiol-17beta)
Thermal stability: enzyme is cold sensitive, cold inactivation is reduced by NAD+, NADP+, estradiol or glycerol

Murdock, G.L.; Chin, C.C.; Warren, J.C. Human placental estradiol 17beta-dehydrogenase: sequence of a histidine-bearing peptide in the catalytic region (1986), Biochemistry, 25, 641-646.
Organisms: Homo sapiens
Source tissue: placenta
Subunits: sequence of a histidine-bearing peptide in the catalytic region

Chin, C.C.; Dence, J.B.; Warren, J.C. Crystallization of human placental estradiol 17beta-dehydrogenase. A new method for crystallizing labile enzymes (1976), J. Biol. Chem., 251, 3700-3705.
Organisms: Homo sapiens
Source tissue: placenta
Crystal structure: method for crystallization of a labile enzyme

Hara, A.; Nakayama, T.; Nakagawa, M.; Inoue, Y.; Tanabe, H.; Sawada, H. Kinetic and stereochemical studies on reaction mechanism of mouse liver 17beta-hydroxysteroid dehydrogenases (1987), J. Biochem., 102, 1585-1592.
Organisms: Mus musculus
Reaction and mechanism: 17beta-estradiol + NAD(P)+ = estrone + NAD(P)H + H+ (ordered bi bi mechanism)
Substrates and products: estradiol-17beta + NADP+ -> estrone + NADPH; estradiol-17beta + NADP+ <=> estrone + NADPH
Cofactors: NADP+ (cofactor)
Source tissue: liver

Zhu, D.W.; Campbell, R.; Labrie, F.; Lin, S.X. Crystallization and preliminary crystal structure of the complex of 17beta-hydroxysteroid dehydrogenase with a dual-site inhibitor (1999), J. Steroid Biochem. Mol. Biol., 70, 229-235.
Organisms: Homo sapiens
Inhibitors (-): EM-139 (antigen, dual-site inhibitor)
Crystal structure: crystallization and crystal structure of the complex of the enzyme with the dual-site inhibitor, EM-139

Puranen, T.; Poutanen, M.; Ghosh, D.; Vihko, P.; Vihko, R. Characterization of structural and functional properties of human 17beta-hydroxysteroid dehydrogenase type 1 using recombinant enzymes and site-directed mutagenesis (1997), Mol. Endocrinol., 11, 77-86.
Organisms: Homo sapiens
Protein: type 1 enzyme
Natural substrates and products: estrone + NADH -> estradiol-17beta + NAD+ (type 1 enzyme, catalyzes the conversion of the low activity estrogen, estrone, into highly active estradiol, both in the gonads and in target tissues)
Substrates and products: estradiol-17beta + NAD+ -> estrone + NADH; estrone + NADH -> estradiol-17beta + NAD+
Cofactors: NAD+ (cofactor); NADH (cofactor)
KM: Km-values for mutant enzymes in cell homogenate; 0.0021 mM for estradiol-17beta (wild-type enzyme); 0.00253 mM for estradiol-17beta (mutant enzyme SS134A); 0.78 mM for estrone (mutant enzyme S134A); 0.9 mM for estrone (wilde-type enzyme)
Post-translational modification: phosphoprotein (enzyme is phosphorylated by protein kinase A exclusively at Ser134 in vitro, but this phosphorylation has no effect on the catalytic properties of the type 1 enzyme, and most likely it does not occur in vivo)
Variants: A170E/F172E (no detectable activity); K159A (almost inactive enzyme, catalytic efficiencies of the substituted enzyme are more than 200fold lower for both reduction and oxidation compared with the values measured for the wild type enzyme); L111E/V113F (no detectable activity); deleting the last 36 amino acids does not have a dramatic effect on the catalytic properties; S142A (almost inactive enzyme, catalytic efficiencies of the substituted enzyme are more than 200fold lower for both reduction and oxidation compared with the values measured for the wild type enzyme)
Molecular weight: 70000-78000 Da (non-denaturing PAGE, gel filtration)

Blomquist, C.H.; Leung, B.S.; Zhang, R.; Zhu, Y.; Chang, P.M. Properties and regulation of 17beta-hydroxysteroid oxidoreductase of OVCAR-3, CAOV-3, and A431 cells: effects of epidermal growth factor, estradiol, and progesterone (1995), J. Cell. Biochem., 59, 409-417.
Organisms: Homo sapiens
Natural substrates and products: estrone + NADH -> estradiol-17beta + NAD+ (exposure to epidermal growth factor slowly induces a cellular state in which enzyme activity is subject to modulation by both progesterone and estradiol)
Substrates and products: estradiol-17beta + NAD+ -> estrone + NADH (type 1 enzyme is a cytosolic isoform highly specific for estradiol. Type 2 is a membrane bound isoform reactive with both estradiol and testosterone); estrone + NADPH + H+ -> estradiol-17beta + NADP+ (type 1 enzyme is a cytosolic isoform highly specific for estradiol. Type 2 is a membrane bound isoform reactive with both estradiol and testosterone); type 1 enzyme is a cytosolic isoform highly specific for estradiol. Type 2 enzyme is a membrane bound isoform reactive with both estradiol and testosterone; testosterone + NADP+ -> 4-androstene-3,17-dione + NADPH + H+
Cofactors: NAD+ (cofactor)
Localisation: cytosol (type 1 enzyme); microsome (type 2 enzyme)
Source tissue: A-431 cell; A-431 cell (epidermoid tumor of the vulva, A431); breast cell line; CAOV-3 cell (enzyme type 2 from ovarian tumor: CAOV-3); MCF-7 cell; MDA-MB-231 cell; ovarian cancer cell (enzyme type 2 from ovarian tumors: OVCAR-3, CAOV-3 and epidermoid tumor of the vulva, A431); ovary (enzyme type 2 from ovarian tumors: OVCAR-3, CAOV-3); OVCAR-3 cell (enzyme type 2 from ovarian tumor: OVCAR-3); T47D cell

Ng, J.H.; Nesaretnam, K.; Reimann, K.; Lai, L.C. Effect of retinoic acid and palm oil carotenoids on oestrone sulphatase and oestradiol-17beta hydroxysteroid dehydrogenase activities in MCF-7 and MDA-MB-231 breast cancer cell lines (2000), Int. J. Cancer, 88, 135-138.
Organisms: Homo sapiens
Natural substrates and products: estrone + NADH -> estradiol-17beta + NAD+ (the reductive activity predominates in hormone dependent breast tumors. This gives rise to high concentrations of estradiol in breast cancer)
Substrates and products: estradiol-17beta + NAD+ -> estrone + NADH
Cofactors: NAD+ (cofactor)
Activators (+): palm oil carotenoids (0.001 mM, significant stimulation of the conversion of estradiol to estrone in the MCF-7 cell line); retinoic acid (0.001 mM, significant stimulation of the conversion of estradiol to estrone in the MCF-7 cell line and MDA-MB-231 cell line, 0.0001 mM has no effect)
Inhibitors (-): palm oil carotenoids (0.0001 mM, significant inhibition of the conversion of estradiol to estrone in the MCF-7 cell line)

Kaufmann, M.; Carstensen, J.; Husen, B.; Adamski, J. The tissue distribution of porcine 17beta-estradiol dehydrogenase and its induction by progesterone (1995), J. Steroid Biochem. Mol. Biol., 55, 535-539.
Organisms: Sus scrofa
Natural substrates and products: estrone + NADH -> estradiol-17beta + NAD+ (progesterone treatment of ovariectomized gilts stimulates oxidative activity in uterus, anterior pituitary, skeletal muscle and kidney, constitutive levels of activity in adrenals, lung and liver)
Substrates and products: estradiol-17beta + NAD+ -> estrone + NADH; estrone + NADPH + H+ -> estradiol-17beta + NADP+
Cofactors: NAD+ (cofactor); NADPH (cofactor)
Source tissue: adenohypophysis; kidney (proximal tubuli); liver; lung (bronchial epithelium); skeletal muscle (diaphragm); uterus (luminal and glandular epithelium)

Malet, C.; Vacca, A.; Kuttenn, F.; Mauvais-Jarvis, P. 17beta-Estradiol dehydrogenase (E2DH) activity in T47D cells (1991), J. Steroid Biochem. Mol. Biol., 39, 769-775.
Organisms: Homo sapiens
Substrates and products: estradiol-17beta + NAD+ -> estrone + NADH
Cofactors: NAD+ cofactor
Activators (+): R5020 stimulates conversion of estradiol to estrone in T47D cells in culture
Source tissue: A-431 cell; breast cell line breast cells, activity is far greater in epithelial cells than in fibroblasts; CAOV-3 cell; MCF-7 cell; MDA-MB-231 cell; ovarian cancer cell; OVCAR-3 cell; T47D cell; T47D cell T47D breast cancer cell line

Newton, C.J.; Butta, A.; Nicholls, J.; Dowsett, M. Oestradiol synthesis from oestrone in malignant breast epithelial cells: studies on a high affinity, 80 kDa form of oestradiol dehydrogenase (1992), J. Steroid Biochem. Mol. Biol., 42, 891-900.
Organisms: Homo sapiens
Inhibitors (-): steroids which inhibit conversion of estrone to estradiol in normal breast tissue fail to do so when added to growing monolayers in the breast cancer cell lines T47D and MCF-7
Source tissue: A-431 cell; breast cell line; CAOV-3 cell; MCF-7 cell; MCF-7 cell (breast cancer cell line MCF-7); MDA-MB-231 cell; ovarian cancer cell; OVCAR-3 cell; T47D cell; T47D cell (T47D breast cancer cell line)
Molecular weight: 80000 Da (T47D breast cancer cells, gel filtration)

Carstensen, J.F.; Tesdorpf, J.G.; Kaufmann, M.; Markus, M.M.; Husen, B.; Leenders, F.; Jakob, F.; de Launoit, Y.; Adamski, J. Characterization of 17beta-hydroxysteroid dehydrogenase IV (1996), J. Endocrinol., 150, S3-12.
Organisms: Sus scrofa
Protein: 17beta-hydroxysteroid dehydrogenase IV
Natural substrates and products: expression is stimulated 2fold by dexamethasone but is completly downregulated by phorbol ester
Substrates and products: estradiol-17beta + NAD+ <=> estrone + NADH (reduction of estrone is 400fold slower than oxidation of 17beta-estradiol); estradiol-17beta + NADP+ <=> estrone + NADPH (activity with NADP+ is only 30% of the activity with NAD+); estrone + NADH <=> estradiol-17beta + NAD+ (reduction of estrone is 400fold slower than oxidation of 17beta-estradiol)
Cofactors: NAD+ (cofactor); NAD+ (activity with NADP+ is only 30% of the activity with NAD+); NADH (cofactor); NADP+ (cofactor); NADP+ (activity with NADP+ is only 30% of the activity with NAD+)
Source tissue: gonad (granulosa cells, Leydig cells and Sertoli cells); kidney; liver; ovary; testis
Post-translational modification: no glycoprotein; proteolytic modification (17beta-hydroxysteroid dehydrogenase IV is coded by 2.9 kb mRNA translated to an 80000 Da protein which is N-terminally cleaved to a 32000 Da enzyme)
Subunits: dimer (2 * 32000, SDS-PAGE)
Molecular weight: 32000 Da (2 * 32000, SDS-PAGE); 75000 Da (sucrose density gradient centrifugation)

Sawicki, M.W.; Erman, M.; Puranen, T.; Vihko, P.; Ghosh, D. Structure of the ternary complex of human 17beta-hydroxysteroid dehydrogenase type 1 with 3-hydroxyestra-1,3,5,7-tetraen-17-one (equilin) and NADP+ (1999), Proc. Natl. Acad. Sci. USA, 96, 840-845.
Organisms: Homo sapiens
Protein: HSD17B1 (P14061) (type 1 enzyme)
Natural substrates and products: estrone + NADH -> estradiol-17beta + NAD+ (key enzyme responsible for elevated levels of 17beta-estradiol in breast tumor tissues)
Inhibitors (-): equilin
Crystal structure: ternary complex of the 17beta-hydroxysteroid dehydrogenase type 1 with 3-hydroxyestra-1,3,5,7-tetraen-17-one and NADP+
Application: medicine (binding of equilin at the active site of the enzyme is the basis for inhibition of reduction of estrone to estradiol. One possible outcome of estrogen replacement therapy in vivo can be the reduction of estradiol levels in breast tissues and hence the reduced risk of estrogen-dependent breast cancer)

Ghosh, D.; Pletnev, V.Z.; Zhu, D.W.; Wawrzak, Z.; Duax, W.L.; Pangborn, W.; Labrie, F.; Lin, S.X. Structure of human estrogenic 17beta-hydroxysteroid dehydrogenase at 2.20 A resolution (1995), Structure, 3, 503-513.
Organisms: Homo sapiens
Natural substrates and products: estrone + NADH -> estradiol-17beta + NAD+ (17beta-estradiol is a potent stimulator of certain endocrine-dependent forms of breast cancer. The enzyme catalyzes the last step in the biosynthesis of 17beta-estradiol from the less potent estrogen, estrone)